Reaction: Vinyl chloride + 2 H+ <=> Ethylene + Hydrochloric acid
KEGG reaction R05498

Equation:
Vinyl chloride + 2 H+ <=> Ethylene + Hydrochloric acid

Compounds:
- H+ (C00080, H)
- Hydrochloric acid (C01327, HCl)
- Ethylene (C06547, C2H4)
- Vinyl chloride (C06793, C2H3Cl)

Substrate-product pairs:
- Ethylene / Vinyl chloride (RC01396)

Pathways:
- Chloroalkane and chloroalkene degradation (map00625)
- Metabolic pathways (map01100)
- Microbial metabolism in diverse environments (map01120)

Enzymes:
- (EC 1.97.1.-)

Comment:
- vinyl chloride reductive dehalogenase
